MNXR164847: reaction in the MetaNetX namespace

Reaction: a holo [PedF polyketide synthase] (MNXM1089798) + glycine (MNXM29) + ATP (MNXM3) + a 2-[(2R,5R,6R)-2-hydroxy-5,6-dimethyl-4-methylideneoxan-2-yl]acetyl-[PedI polyketide synthase] (MNXM743985) = a holo [PedI polyketide synthase] (MNXM1089799) + diphosphate (MNXM11) + H(+) (MNXM1) + AMP (MNXM728294) + a 2-{2-[(2R,5R,6R)-2-hydroxy-5,6-dimethyl-4-methylideneoxan-2-yl]acetamido}acetyl-[PedF polyketide synthase] (MNXM743978)
Mass and charge balanced.
Compounds:
- a holo [PedF polyketide synthase] (MNXM1089798; metacycM:PedF-PKS), C14H25N3O8PS*2, charge -1, SMILES [*]N[C@@H](COP(=O)([O-])OCC(C)(C)[C@@H](O)C(=O)NCCC(=O)NCCS)C([*])=O
- glycine (MNXM29; chebi:57305), C2H5NO2, charge 0, SMILES [NH3+]CC(=O)[O-]
- ATP (MNXM3; chebi:30616), C10H12N5O13P3, charge -4, SMILES NC1=NC=NC2=C1N=CN2[C@@H]1O[C@H](COP(=O)([O-])OP(=O)([O-])OP(=O)([O-])[O-])[C@@H](O)[C@H]1O
- a 2-[(2R,5R,6R)-2-hydroxy-5,6-dimethyl-4-methylideneoxan-2-yl]acetyl-[PedI polyketide synthase] (MNXM743985; metacycM:PedI-intermediate-5), C24H39N3O11PS*2, charge -1, SMILES [*]N[C@@H](COP(=O)([O-])OCC(C)(C)[C@@H](O)C(=O)NCCC(=O)NCCSC(=O)C[C@@]1(O)CC(=C)[C@@H](C)[C@@H](C)O1)C([*])=O
- a holo [PedI polyketide synthase] (MNXM1089799; metacycM:PedI-PKS), C14H25N3O8PS*2, charge -1, SMILES [*]N[C@@H](COP(=O)([O-])OCC(C)(C)[C@@H](O)C(=O)NCCC(=O)NCCS)C([*])=O
- diphosphate (MNXM11; chebi:33019), HO7P2, charge -3, SMILES [H]OP(=O)([O-])OP(=O)([O-])[O-]
- H(+) (MNXM1; mnx:PROTON), H, charge 1, SMILES [H+]
- AMP (MNXM728294; chebi:456215), C10H12N5O7P, charge -2, SMILES NC1=NC=NC2=C1N=CN2[C@@H]1O[C@H](COP(=O)([O-])[O-])[C@@H](O)[C@H]1O
- a 2-{2-[(2R,5R,6R)-2-hydroxy-5,6-dimethyl-4-methylideneoxan-2-yl]acetamido}acetyl-[PedF polyketide synthase] (MNXM743978; metacycM:PedF-intermediate-1), C26H42N4O12PS*2, charge -1, SMILES [*]N[C@@H](COP(=O)([O-])OCC(C)(C)[C@@H](O)C(=O)NCCC(=O)NCCSC(=O)CNC(=O)C[C@@]1(O)CC(=C)[C@@H](C)[C@@H](C)O1)C([*])=O

The same reaction in each source database:
- MetaCyc RXN-20486: ATP + glycine + a 2-[(2R,5R,6R)-2-hydroxy-5,6-dimethyl-4-methylideneoxan-2-yl]acetyl-[PedI polyketide synthase] + a holo [PedF polyketide synthase] => a 2-{2-[(2R,5R,6R)-2-hydroxy-5,6-dimethyl-4-methylideneoxan-2-yl]acetamido}acetyl-[PedF polyketide synthase] + a holo [PedI polyketide synthase] + AMP + diphosphate + H+
